Left side:
- 1-dodecanoyl-sn-glycero-3-phosphocholine [1-lauroyl-sn-glycero-3-phosphocholine]: CHEBI:74966; formula C20H42NO7P, charge 0; SMILES CCCCCCCCCCCC(=O)OC[C@@H](O)COP(=O)([O-])OCC[N+](C)(C)C
- H2O [water]: CHEBI:15377; formula H2O, charge 0; SMILES O
Right side:
- 1-dodecanoyl-sn-glycerol 3-phosphate [1-lauroyl-sn-glycerol 3-phosphate(2−)]: CHEBI:72682; formula C15H29O7P, charge -2; SMILES CCCCCCCCCCCC(=O)OC[C@@H](O)COP(=O)([O-])[O-]
- choline: CHEBI:15354; formula C5H14NO, charge 1; SMILES C[N+](C)(C)CCO
- H(+) [hydron]: CHEBI:15378; formula H, charge 1; SMILES [H+]
Reaction SMILES (left to right): CCCCCCCCCCCC(=O)OC[C@@H](O)COP(=O)([O-])OCC[N+](C)(C)C.[H]O[H]>>CCCCCCCCCCCC(=O)OC[C@@H](O)COP(=O)([O-])[O-].C[N+](C)(C)CCO.[H+]
Status: approved, chemically balanced.

Enzymes curated in Swiss-Prot (4 proteins, 4 organisms):
- Homo sapiens (Human): ENPP2, Autotaxin (Q13822; physiological direction left-to-right; experimental; PMID:12176993, PMID:21240271)
- Rattus norvegicus (Rat): Enpp2, Autotaxin (Q64610; physiological direction left-to-right; experimental; PMID:12176993)
- Bos taurus (Bovine): ENPP2, Autotaxin (A1A4K5; physiological direction left-to-right; by similarity)
- Mus musculus (Mouse): Enpp2, Autotaxin (Q9R1E6; physiological direction left-to-right; by similarity)

Literature: PMID:12176993, PMID:21240271

These participants make up RHEA:38991: 1-dodecanoyl-sn-glycero-3-phosphocholine + H2O = 1-dodecanoyl-sn-glycerol 3-phosphate + choline + H(+)
Specific form of: a 1-acyl-sn-glycero-3-phosphocholine + H2O = a 1-acyl-sn-glycero-3-phosphate + choline + H(+) (RHEA:38995)
